MNXR188265: Inositol catabolic reactions lumped

Reaction: 5-dehydro-2-deoxy-D-gluconate (MNXM1102163) + ATP (MNXM3) = 3-oxopropanoate (MNXM1368841) + H(+) (MNXM1) + ADP (MNXM40333) + dihydroxyacetone phosphate (MNXM77)
Mass and charge balanced.
Compounds:
- 5-dehydro-2-deoxy-D-gluconate (MNXM1102163; chebi:16669), C6H9O6, charge -1, SMILES O=C([O-])C[C@@H](O)[C@H](O)C(=O)CO
- ATP (MNXM3; chebi:30616), C10H12N5O13P3, charge -4, SMILES NC1=NC=NC2=C1N=CN2[C@@H]1O[C@H](COP(=O)([O-])OP(=O)([O-])OP(=O)([O-])[O-])[C@@H](O)[C@H]1O
- 3-oxopropanoate (MNXM1368841; chebi:33190), C3H3O3, charge -1, SMILES O=CCC(=O)[O-]
- H(+) (MNXM1; mnx:PROTON), H, charge 1, SMILES [H+]
- ADP (MNXM40333; chebi:456216), C10H12N5O10P2, charge -3, SMILES NC1=NC=NC2=C1N=CN2[C@@H]1O[C@H](COP(=O)([O-])OP(=O)([O-])[O-])[C@@H](O)[C@H]1O
- dihydroxyacetone phosphate (MNXM77; chebi:57642), C3H5O6P, charge -2, SMILES O=C(CO)COP(=O)([O-])[O-]

The same reaction in each source database:
- BiGG INSCR (Inositol catabolic reactions lumped): ADP C10H12N5O10P2 + Dihydroxyacetone phosphate + 2 H+ + Malonate semialdehyde = ATP C10H12N5O13P3 + 2-Inosose
